Pathway: L-homocysteine biosynthesis
Organism: Pseudomonas syringae pv. syringae (strain B728a)

Class: Amino-acid biosynthesis

Sub-pathway: L-homocysteine from S-adenosyl-L-homocysteine
Step 1 of 1: Adenosylhomocysteinase, gene ahcY (Psyr_0460), UniProt Q4ZZ92, EC 3.13.2.1
  S-adenosyl-L-homocysteine + H2O = L-homocysteine + adenosine [RHEA:21708]
  Cofactors: NAD(+)
  Location: Cytoplasm
  Evidence for the pathway: by sequence model
